New early phenotypic markers for cucumber green mottle mosaic virus disease in cucumbers exposed to fluctuating extreme temperatures
New early phenotypic markers for cucumber green mottle mosaic virus disease in cucumbers exposed to fluctuating extreme temperatures. Ori Molad, et al. Sci Rep. 2021;11:19060. PMC8463606, F5

Molecular pathways differentially expressed in 'late post-recovery stage' bright yellow islands (BYIs) compared to the corresponding dark green surrounding tissues. (I) Molecular pathways associated with photosynthesis and vegetative leaf shape regulation are engaged in negative regulatory loops with jasmonic acid (JA) signaling, which could instigate RNA silencing and phenylpropanoid pathway activity. (II) Oxidative stress regulation by cellular antioxidant molecules: SOD, GR and GST, is reinforced by the phenolic coumarin products of the phenylpropanoid pathway. (III) JA signaling could upregulate the phenylpropanoid pathway, which is important for oxidative stress alleviation and induction of systemic acquired resistance response to tobamovirus infections. Molecular pathways and effectors differentially modified in 'late post-recovery stage' BYIs were circled. Molecular pathways presumed to be affected according to literature data were squared. Dotted purple colors mark downregulation effects; blue colors (small dots) mark upregulation effects. SPL 9 SQUAMOSA promoter-binding-like protein 9, JA jasmonic acid, PAL phenylalanine ammonia lyase, ROI reactive oxygen intermediates, SOD superoxide dismutase, GR glutathione reductase, GST glutathione S-transferase. A; B; C; D; E; F; G; H; I; J; K; L; M; N; O.
